Organism: Mus musculus
Source: TRRUST v2
Content: regulatory links found by sentence-based text mining and checked by hand

Activated targets (1):
- Myf5 (myogenic factor 5): PMID 20368965

Transcription factor: Dmrt2 (doublesex and mab-3 related transcription factor 2)
